Oxaliplatin
Cricetulus griseus, Comparative Toxicogenomics Database, MeSH D000077150

Oxaliplatin results in increased phosphorylation of protein:
- H2AX (PMID 24743697)
